Organism: Homo sapiens
Source: CORUM
Cell line: CV-1 cells
Purification: coimmunoprecipitation
Reference: PMID 11719514

Subunits (3):
- RNF4 (ring finger protein 4): E3 ubiquitin-protein ligase RNF4
- AR (androgen receptor): Androgen receptor
- PATZ1 (POZ/BTB and AT hook containing zinc finger 1): POZ-, AT hook-, and zinc finger-containing protein 1

Complex: AR-PATZ1-RNF4 complex
PATZ1 does not directly influence the androgen receptor (AR) response but acts as an AR corepressor in the presence of RNF4. Formation of the AR-PATZ1-RNF4 complex is independent of the presence of androgen.
Functions: nucleus; regulation of DNA-templated transcription; response to testosterone; cellular response to steroid hormone stimulus
Drugs: Using luciferase promoter gene experiments in CV-1 cells, it was shown that (the non-FDA approved drug) dihydrotestosterone (DHT) increases the activity of the AR-PATZ1-RNF4 complex (PMID: 11719514). However, PATZ1 act as transactivation co-repressor of the androgen receptor.
